foxa1 (ZFIN:ZDB-GENE-990415-78)
GO-CAM causal activity model. Organism: Danio rerio.

Annotated activities:
- foxa1 acts causally upstream of or within axial mesoderm morphogenesis [PMID 21172337]
- foxa1 has transcription cis-regulatory region binding [PMID 27222589]